# IHF regulon (part 2 of 2)

Organism: Escherichia coli K-12 MG1655
Source: RegulonDB 14.5
Regulator type: transcription factor
Targets: 222 genes (137 activated, 62 repressed, 22 both)
Site symmetry: inverted-repeat
Sequences: binding site in capitals, flanks in lower case

IHF, "Integration host factor," is a global regulatory protein that helps to maintain DNA architecture. It binds and bends DNA at specific sites. IHF plays a role in DNA supercoiling and DNA duplex destabilization and affects processes such as DNA replication, recombination, and the expression of many genes IHF is highly abundant in the cell. Its total intracellular concentration varies with growth rate and is higher in exponential phase, with 6,000 dimers per cell, than in stationary phase (3,000 dimers per cell) [] IHF acts mostly as an accessory factor, stabilizing a correct nucleoprotein complex. For example, IHF was originally found to be required for the site-specific recombination of phage λ with the chromosome [] For this, IHF stabilizes the bending of the DNA to facilitate binding of the bivalent integrase molecules [] There are two distinct DNA-bending steps during site recognition by IHF.

Regulated transcription units and genes:
- yadV-htrE (promoter yadVp3, sigma70): yadV, putative fimbrial chaperone YadV; htrE, putative fimbrial usher protein HtrE
    activator; weak evidence (gene expression analysis). PMID 8102362
- ompC (promoter ompCp3): ompC, outer membrane porin C
    repressor, site tacttaagaaTAAGTTATTGATTttaaccttga at -125.0 from the transcription start; confirmed evidence (binding of purified proteins; a person inferred or reviewed a computer inference of sequence function based on similarity to a consensus sequence.; binding of cellular extracts; gene expression analysis). PMID 2203749
- adiA (promoter adiAp, sigma70): adiA, arginine decarboxylase, degradative
    activator; strong evidence (site mutation; gene expression analysis). PMID 8704970
- osmY (promoter osmYp, sigma70): osmY, osmotically inducible protein Y
    repressor, site tcaatttcccTTCCTTATTAGCCgcttacggaa at -96.5 from the transcription start; confirmed evidence (chip-pcr evidence used in manual assertion; a person inferred or reviewed a computer inference of sequence function based on similarity to a consensus sequence.; binding of purified proteins; gene expression analysis). PMID 10856246, 8253679, 34475859
    repressor, site ttgtgatctaTATTTAACAAAGTgatgacattt at -5.0 from the transcription start; weak evidence (binding of cellular extracts; gene expression analysis). PMID 8253679
- tyrP (promoter tyrPp1, sigma70): tyrP, tyrosine:H+ symporter
    repressor; weak evidence (gene expression analysis). PMID 8892849
- mtr (promoter mtrp2, sigma70): mtr, tryptophan:H+ symporter Mtr
    repressor; weak evidence (gene expression analysis). PMID 8892849
- sodA (promoter sodAp, sigma70): sodA, superoxide dismutase (Mn)
    repressor, site cattttcctgCAAAACCATACCCttacgaaaag at -68.0 from the transcription start; strong evidence (a person inferred or reviewed a computer inference of sequence function based on similarity to a consensus sequence.; binding of purified proteins). PMID 7862094
    repressor, site cccttacgaaAAGTACGGCATTGataatcattt at -48.0 from the transcription start; strong evidence (a person inferred or reviewed a computer inference of sequence function based on similarity to a consensus sequence.; binding of purified proteins). PMID 7862094
    repressor, site taatcattttCAATATCATTTAAttaactataa at -24.0 from the transcription start; strong evidence (a person inferred or reviewed a computer inference of sequence function based on similarity to a consensus sequence.; binding of purified proteins). PMID 7862094
    repressor, site ttaactataaTGAACCAACTGCTtacgcggcat at -1.0 from the transcription start; strong evidence (a person inferred or reviewed a computer inference of sequence function based on similarity to a consensus sequence.; binding of purified proteins). PMID 7862094
- flhDC (promoter flhDp, sigma70): flhD, DNA-binding transcriptional dual regulator FlhD; flhC, DNA-binding transcriptional dual regulator FlhC
    repressor, site ccatttatgtTAAGTAATTGAGTgttttgtgtg at -92.0 from the transcription start; weak evidence (a person inferred or reviewed a computer inference of sequence function based on similarity to a consensus sequence.). PMID 7642497
- dppABCDF (promoter dppAp, sigma70): dppA, dipeptide ABC transporter periplasmic binding protein; dppB, dipeptide ABC transporter membrane subunit DppB; dppC, dipeptide ABC transporter membrane subunit DppC; dppD, dipeptide ABC transporter ATP binding subunit DppD; dppF, dipeptide ABC transporter ATP binding subunit DppF
    activator, site aggcctacgaAAATTCTGCAATGtattgaattt at 1848.0 from the transcription start; weak evidence (binding of cellular extracts). PMID 7536291
- yadV-htrE (promoter yadVp1, sigma70): yadV, putative fimbrial chaperone YadV; htrE, putative fimbrial usher protein HtrE
    activator; weak evidence (gene expression analysis). PMID 8102362
- yadV-htrE (promoter yadVp2, sigma38): yadV, putative fimbrial chaperone YadV; htrE, putative fimbrial usher protein HtrE
    activator; weak evidence (gene expression analysis). PMID 8102362
- nuoABCEFGHIJKLMN (promoter nuoAp2, sigma70): nuoA, NADH:quinone oxidoreductase subunit A; nuoB, NADH:quinone oxidoreductase subunit B; nuoC, NADH:quinone oxidoreductase subunit CD; nuoE, NADH:quinone oxidoreductase subunit E; nuoF, NADH:quinone oxidoreductase subunit F; nuoG, NADH:quinone oxidoreductase subunit G; nuoH, NADH:quinone oxidoreductase subunit H; nuoI, NADH:quinone oxidoreductase subunit I; nuoJ, NADH:quinone oxidoreductase subunit J; nuoK, NADH:quinone oxidoreductase subunit K; nuoL, NADH:quinone oxidoreductase subunit L; nuoM, NADH:quinone oxidoreductase subunit M; nuoN, NADH:quinone oxidoreductase subunit N
    repressor, site ttgttaaagtTGACAAAAGGTTAtagaaaggag at -66.0 from the transcription start; strong evidence (a person inferred or reviewed a computer inference of sequence function based on similarity to a consensus sequence.; binding of purified proteins; gene expression analysis). PMID 10628873, 7565112
    repressor, site agaaacttttGTTAAAGTTGACAaaaggttata at -74.0 from the transcription start; strong evidence (a person inferred or reviewed a computer inference of sequence function based on similarity to a consensus sequence.; binding of purified proteins; gene expression analysis). PMID 10628873, 7565112
    repressor, site ctaatgtgaaGAAACTTTTGTTAaagttgacaa at -83.0 from the transcription start; confirmed evidence (a person inferred or reviewed a computer inference of sequence function based on similarity to a consensus sequence.; binding of purified proteins; site mutation; gene expression analysis). PMID 10628873, 7565112
- tdcABCDEFG (promoter tdcAp): tdcA, DNA-binding transcriptional activator TdcA; tdcB, catabolic threonine dehydratase; tdcC, threonine/serine:H+ symporter TdcC; tdcD, propionate kinase; tdcE, 2-oxobutanoate formate-lyase/pyruvate formate-lyase 4; tdcF, putative enamine/imine deaminase; tdcG, L-serine deaminase III
    activator, site ttaacttgttGATATTTAAAGGTatttaattgt at -103.0 from the transcription start; confirmed evidence (a person inferred or reviewed a computer inference of sequence function based on similarity to a consensus sequence.; binding of cellular extracts; binding of purified proteins; site mutation). PMID 1328166, 7928991
- glnHPQ (promoter glnHp2, sigma54): glnH, L-glutamine ABC transporter periplasmic binding protein; glnP, L-glutamine ABC transporter membrane subunit; glnQ, L-glutamine ABC transporter ATP binding subunit
    activator, site tacgctaaatAATCACTGTGTTGagtgcacaat at -152.0 from the transcription start; weak evidence (a person inferred or reviewed a computer inference of sequence function based on similarity to a consensus sequence.). PMID 1447969, 2000372, 1433305
    activator, site tttgccgcatCTCGAAAAATCAAggagttgcaa at -47.0 from the transcription start; confirmed evidence (binding of purified proteins; site mutation; a person inferred or reviewed a computer inference of sequence function based on similarity to a consensus sequence.; chip-pcr evidence used in manual assertion). PMID 1433305, 2000372, 34475859
- dps (promoter dpsp, sigma70): dps, DNA protection during starvation protein
    activator, site tatatctaacTCATTGAATCTTTattagttttg at -98.5 from the transcription start; weak evidence (a person inferred or reviewed a computer inference of sequence function based on similarity to a consensus sequence.). PMID 7984106
- hycABCDEFGHI (promoter hycAp, sigma54): hycA, regulator of the transcriptional regulator FhlA; hycB, hydrogenase 3 [Fe-S] protein HycB; hycC, hydrogenase 3 membrane subunit HycC; hycD, hydrogenase 3 membrane subunit HycD; hycE, hydrogenase 3 large subunit; hycF, hydrogenase 3 [Fe-S] protein HycF; hycG, hydrogenase 3 [Fe-S] protein HycG; hycH, formate hydrogenlyase assembly protein; hycI, hydrogenase 3 maturation protease
    activator, site atctctttaaTAACAATAAATTAaaagttggca at -38.5 from the transcription start; strong evidence (a person inferred or reviewed a computer inference of sequence function based on similarity to a consensus sequence.; binding of purified proteins; gene expression analysis). PMID 8034728
- hypABCDE-fhlA (promoter hypAp, sigma54): hypA, hydrogenase 3 Ni(2+) incorporation protein HypA; hypB, hydrogenase isoenzymes Ni(2+) incorporation protein HypB; hypC, hydrogenase maturation factor HypC; hypD, Fe-(CN)2CO cofactor assembly scaffold protein HypD; hypE, carbamoyl dehydratase HypE; fhlA, DNA-binding transcriptional activator FhlA
    activator, site tgccaactttTAATTTATTGTTAttaaagagat at -127.5 from the transcription start; strong evidence (a person inferred or reviewed a computer inference of sequence function based on similarity to a consensus sequence.; binding of purified proteins; gene expression analysis). PMID 8034728
- ndh (promoter ndhp, sigma70): ndh, NADH:quinone oxidoreductase II
    repressor, site ttcattgctgTAACCTGTTGTTAattaagagct at 26.0 from the transcription start; confirmed evidence (a person inferred or reviewed a computer inference of sequence function based on similarity to a consensus sequence.; binding of cellular extracts; binding of purified proteins; gene expression analysis). PMID 9308170
    repressor, site accaatgcacCATTCATGTTATTctcaatagcg at -17.0 from the transcription start; confirmed evidence (a person inferred or reviewed a computer inference of sequence function based on similarity to a consensus sequence.; binding of cellular extracts; binding of purified proteins; gene expression analysis). PMID 9308170
    repressor, site cttttcagcaACAAAACTTGATTaacatcaatt at -58.0 from the transcription start; confirmed evidence (a person inferred or reviewed a computer inference of sequence function based on similarity to a consensus sequence.; binding of cellular extracts; binding of purified proteins; gene expression analysis). PMID 9308170
- cysJIH (promoter cysJp, sigma70): cysJ, sulfite reductase, flavoprotein subunit; cysI, sulfite reductase, hemoprotein subunit; cysH, phosphoadenosine phosphosulfate reductase
    activator, site gctaaattcaTTTGTTTTTCATTaggttggtta at -124.0 from the transcription start; strong evidence (binding of purified proteins; gene expression analysis). PMID 9613586
- hemA-prfA-prmC (promoter hemAp1, sigma70): hemA, glutamyl-tRNA reductase; prfA, peptide chain release factor RF1; prmC, protein-(glutamine-N5) methyltransferase
    activator; weak evidence (gene expression analysis). PMID 8071201
- sucAB (promoter sucAp, sigma38): sucA, subunit of E1(0) component of 2-oxoglutarate dehydrogenase; sucB, 2-oxoglutarate dehydrogenase E2 subunit
    repressor; weak evidence (automated inference based on similarity to consensus sequences; gene expression analysis). PMID 8892825, 9720032
- gltA (promoter gltAp1, sigma70): gltA, citrate synthase
    activator, site tttaatttttAATCATCTAATTTgacaatcatt at -70.0 from the transcription start; strong evidence (automated inference based on similarity to consensus sequences; binding of cellular extracts; gene expression analysis). PMID 3309132, 8892825, 9720032
- carAB (promoter carAp1, sigma70): carA, carbamoyl-phosphate synthetase small subunit; carB, carbamoyl-phosphate synthetase large subunit
    activator, site atttaatttaTTGATTATAAAGGgctttaattt at -305.0 from the transcription start; confirmed evidence (binding of cellular extracts; a person inferred or reviewed a computer inference of sequence function based on similarity to a consensus sequence.; binding of purified proteins; site mutation; gene expression analysis). PMID 16621816, 7748925, 8455562
    repressor, site atttaatttaTTGATTATAAAGGgctttaattt at -305.0 from the transcription start; confirmed evidence (binding of cellular extracts; a person inferred or reviewed a computer inference of sequence function based on similarity to a consensus sequence.; binding of purified proteins; site mutation; gene expression analysis). PMID 16621816, 7748925, 8455562
- pstS (promoter pstSp, sigma70): pstS, phosphate ABC transporter periplasmic binding protein
    activator, site gtagccaacaAACAATGCTTTATgaatcctccc at 16.5 from the transcription start; strong evidence (binding of purified proteins; gene expression analysis). PMID 15347756, 16404567, 9871104
- nrfABCDEFG (promoter nrfAp, sigma70): nrfA, cytochrome c552 nitrite reductase; nrfB, periplasmic nitrite reductase penta-heme c-type cytochrome; nrfC, putative menaquinol-cytochrome c reductase 4Fe-4S subunit; nrfD, putative menaquinol-cytochrome c reductase subunit NrfD; nrfE, putative cytochrome c-type biogenesis protein NrfE; nrfF, putative formate-dependent nitrite reductase complex subunit NrfF; nrfG, putative formate-dependent nitrite reductase complex subunit NrfG
    activator, site tgattaattcTTTGAGGAACATGcagttatgca at -127.0 from the transcription start; confirmed evidence (automated inference based on similarity to consensus sequences; binding of purified proteins; site mutation; gene expression analysis). PMID 14651625, 16936015, 17630973
    repressor, site tggtattttaCATGCACTTACAAttgattaaag at -55.0 from the transcription start; strong evidence (binding of purified proteins; gene expression analysis). PMID 11929525, 14651625, 15978080
- ssuEADCB (promoter ssuEp, sigma70): ssuE, NADPH-dependent FMN reductase; ssuA, aliphatic sulfonate ABC transporter periplasmic binding protein; ssuD, FMNH2-dependent alkanesulfonate monooxygenase; ssuC, aliphatic sulfonate ABC transporter membrane subunit; ssuB, aliphatic sulfonate ABC transporter ATP binding subunit
    activator, site actgaacgagTAATTCATTGATTcaacatctaa at -134.0 from the transcription start; strong evidence (a person inferred or reviewed a computer inference of sequence function based on similarity to a consensus sequence.; binding of purified proteins; gene expression analysis). PMID 10506196
    activator, site gacaaatcttTAATTTATAGATTtcatgaatat at -177.0 from the transcription start; strong evidence (a person inferred or reviewed a computer inference of sequence function based on similarity to a consensus sequence.; binding of purified proteins; gene expression analysis). PMID 10506196
    repressor, site aacaaaaaaaGAACAATTGGTTAtaaggagaga at 33.0 from the transcription start; strong evidence (a person inferred or reviewed a computer inference of sequence function based on similarity to a consensus sequence.; binding of purified proteins; gene expression analysis). PMID 10506196
- yeiL (promoter yeiLp, sigma38): yeiL, DNA-binding transcriptional activator YeiL
    activator, site aatgttttatCAAGCGTCTGATTacccgctaca at -227.0 from the transcription start; weak evidence (a person inferred or reviewed a computer inference of sequence function based on similarity to a consensus sequence.; gene expression analysis). PMID 11101674
    activator, site tagtgatgccTAATAAATCTATTgccggatgtt at -193.0 from the transcription start; weak evidence (a person inferred or reviewed a computer inference of sequence function based on similarity to a consensus sequence.; gene expression analysis). PMID 11101674
- glcDEFGBA (promoter glcDp, sigma70): glcD, glycolate dehydrogenase, predicted FAD-linked subunit; glcE, glycolate dehydrogenase, predicted FAD-binding subunit; glcF, glycolate dehydrogenase, [Fe-S] subunit; glcG, putative heme-binding protein GlcG; glcB, malate synthase G; glcA, glycolate/lactate:H+ symporter GlcA
    activator, site attatgttacATCAATTTAACATtgagttaacc at -107.0 from the transcription start; weak evidence (binding of cellular extracts; gene expression analysis). PMID 9880556
- ubiCA (promoter ubiCp, sigma70): ubiC, chorismate lyase; ubiA, 4-hydroxybenzoate octaprenyltransferase
    repressor, site ttgcgtattaGATCACTTAATTTgctttacatc at -12.0 from the transcription start; weak evidence (a person inferred or reviewed a computer inference of sequence function based on similarity to a consensus sequence.; gene expression analysis). PMID 9315722
- pspG (promoter pspGp, sigma54): pspG, phage shock protein G; pspH, small regulatory RNA PspH
    activator, site ttttgctgttAAATCAATAGATTatttttggca at -38.5 from the transcription start; weak evidence (inferred by computational analysis). PMID 15485810
- ulaABCDEF (promoter ulaAp, sigma70): ulaA, L-ascorbate specific PTS enzyme IIC component; ulaB, L-ascorbate specific PTS enzyme IIB component; ulaC, L-ascorbate specific PTS enzyme IIA component; ulaD, 3-keto-L-gulonate-6-phosphate decarboxylase UlaD; ulaE, L-ribulose-5-phosphate 3-epimerase UlaE; ulaF, L-ribulose-5-phosphate 4-epimerase UlaF
    repressor; weak evidence (binding of cellular extracts; non-traceable author statement). PMID 14996803
- ulaG (promoter ulaGp): ulaG, L-ascorbate-6-phosphate lactonase
    repressor; weak evidence (binding of cellular extracts; gene expression analysis). PMID 14996803
- ibpB (promoter ibpBp, sigma54): ibpB, small heat shock protein IbpB
    activator, site gccgtatcgaAATCAACTAATTCcctaaggccg at -31.0 from the transcription start; weak evidence (automated inference based on similarity to consensus sequences). PMID 11374870
- norVW (promoter norVp, sigma54): norV, anaerobic nitric oxide reductase flavorubredoxin; norW, NADH:flavorubredoxin reductase
    activator, site aattttatttATAGAGTAAAAACaatcagataa at -48.0 from the transcription start; strong evidence (binding of purified proteins). PMID 15375149
    repressor, site catctttttaGAACACGCTGAATaaattgaggt at 17.0 from the transcription start; strong evidence (binding of purified proteins). PMID 15375149
- acs-yjcHG (promoter acsp1, sigma70): acs, acetyl-CoA synthetase (AMP-forming); yjcH, DUF485 domain-containing inner membrane protein YjcH; actP, acetate/glycolate:cation symporter
    repressor, site ctttaatcaaTTGTAAGTGCATGtaaaatacca at -21.0 from the transcription start; strong evidence (binding of purified proteins; gene expression analysis). PMID 11929525, 14651625
- acs-yjcHG (promoter acsp2, sigma70): acs, acetyl-CoA synthetase (AMP-forming); yjcH, DUF485 domain-containing inner membrane protein YjcH; actP, acetate/glycolate:cation symporter
    repressor, site tcagtatcttCCTCTTTTTCAACagcatgcata at -180.0 from the transcription start; strong evidence (automated inference based on similarity to consensus sequences; binding of purified proteins; gene expression analysis). PMID 14651625
    repressor, site tgcataactgCATGTTCCTCAAAgaattaatca at -153.0 from the transcription start; confirmed evidence (automated inference based on similarity to consensus sequences; binding of purified proteins; site mutation; gene expression analysis). PMID 14651625, 17630973, 16936015
    repressor, site ctttaatcaaTTGTAAGTGCATGtaaaatacca at -225.0 from the transcription start; strong evidence (binding of purified proteins; gene expression analysis). PMID 11929525, 14651625, 15978080
- sra (promoter srap, sigma38): sra, ribosome-associated protein Sra
    activator; weak evidence (gene expression analysis). PMID 11292794
- patA (promoter patAp, sigma38): patA, putrescine aminotransferase
    effect not stated, site tttaaacacaAATCTAATTCCTTgatttaaaat at -256.0 from the transcription start; weak evidence (automated inference based on similarity to consensus sequences). PMID 12617754
- sufABCDSE (promoter sufAp, sigma70): sufA, iron-sulfur cluster insertion protein SufA; sufB, Fe-S cluster scaffold complex subunit SufB; sufC, Fe-S cluster scaffold complex subunit SufC; sufD, Fe-S cluster scaffold complex subunit SufD; sufS, L-cysteine desulfurase; sufE, sulfur carrier protein SufE
    activator, site taataaccatTATCTAACAATGAgatacctaat at -145.0 from the transcription start; confirmed evidence (binding of purified proteins; site mutation). PMID 15009899, 15101990
- amiA-hemF (promoter amiAp, sigma70): amiA, N-acetylmuramoyl-L-alanine amidase A; hemF, coproporphyrinogen III oxidase
    repressor, site tgtcaactatTGAAATGAAAAGTaaaacaattc at 20.5 from the transcription start; weak evidence (a person inferred or reviewed a computer inference of sequence function based on similarity to a consensus sequence.). PMID 8300522
- hemF (promoter hemFp1, sigma70): hemF, coproporphyrinogen III oxidase
    repressor, site agaaagcacaTTCGAAAAAGCGAtaagttatga at 8.0 from the transcription start; weak evidence (a person inferred or reviewed a computer inference of sequence function based on similarity to a consensus sequence.). PMID 8300522
- pspABCDE (promoter pspAp, sigma54): pspA, phage shock protein A; pspB, phage shock protein B; pspC, phage shock protein C; pspD, phage shock protein D; pspE, thiosulfate sulfurtransferase PspE
    activator, site atcagatcttTATAAATCAAAAAgataaaaaat at -42.5 from the transcription start; confirmed evidence (a person inferred or reviewed a computer inference of sequence function based on similarity to a consensus sequence.; binding of cellular extracts; binding of purified proteins; gene expression analysis). PMID 7596833, 9302010
- hpt (promoter hptp, sigma70): hpt, hypoxanthine phosphoribosyltransferase
    repressor, site agattccgcgAATGAATAGTTTTactggtatac at -24.0 from the transcription start; strong evidence (a person inferred or reviewed a computer inference of sequence function based on similarity to a consensus sequence.; site mutation; gene expression analysis). PMID 11810262
- gcd (promoter gcdp1, sigma70): gcd, quinoprotein glucose dehydrogenase
    activator, site gtataccagtAAAACTATTCATTcgcggaatct at -73.0 from the transcription start; strong evidence (a person inferred or reviewed a computer inference of sequence function based on similarity to a consensus sequence.; site mutation; gene expression analysis). PMID 11810262
- sodB (promoter sodBp, sigma70): sodB, superoxide dismutase (Fe)
    repressor, site gctaaaacttTACCCTGTTGTTAcggcaacagg at -61.0 from the transcription start; weak evidence (automated inference based on similarity to consensus sequences; gene expression analysis). PMID 10850997
- dmsABC (promoter dmsAp2): dmsA, dimethyl sulfoxide reductase subunit A; dmsB, dimethyl sulfoxide reductase subunit B; dmsC, dimethyl sulfoxide reductase subunit C
    repressor, site tctctttgatTTTCAAATTATTCgatgtataca at -22.0 from the transcription start; strong evidence (a person inferred or reviewed a computer inference of sequence function based on similarity to a consensus sequence.; binding of purified proteins; gene expression analysis). PMID 9466267
- hipBA (promoter hipBp, sigma70): hipB, antitoxin/DNA-binding transcriptional repressor HipB; hipA, serine/threonine-protein kinase toxin HipA
    activator, site tcaaacggcgCATCAACGCCTTAtttaaatcct at -117.0 from the transcription start; weak evidence (a person inferred or reviewed a computer inference of sequence function based on similarity to a consensus sequence.). PMID 8021189
- dcuD (promoter dcuDp2, sigma54): dcuD, putative transporter DcuD
    activator, site acatcctatcACAGGATTGAAAGtaggggaaaa at -44.0 from the transcription start; weak evidence (a person inferred or reviewed a computer inference of sequence function based on similarity to a consensus sequence.). PMID 10525738
- folA (promoter folAp, sigma70): folA, dihydrofolate reductase
    activator, site tcgccagcagAATATAAAATTTTcctcaacatc at -65.0 from the transcription start; weak evidence (a person inferred or reviewed a computer inference of sequence function based on similarity to a consensus sequence.; gene expression analysis). PMID 17557822
- atoDAEB (promoter atoDp, sigma54): atoD, acetyl-CoA:acetoacetyl-CoA transferase subunit α; atoA, acetyl-CoA:acetoacetyl-CoA transferase subunit β; atoE, short chain fatty acid transporter; atoB, acetyl-CoA acetyltransferase
    activator, site actaaatccaATAATCTCATTCTggcactcccc at -32.0 from the transcription start; strong evidence (a person inferred or reviewed a computer inference of sequence function based on similarity to a consensus sequence.; site mutation; gene expression analysis). PMID 17616594
    activator, site cccttcatatTCAATTAGTTAAAtaactaaatc at -57.0 from the transcription start; weak evidence (a person inferred or reviewed a computer inference of sequence function based on similarity to a consensus sequence.; gene expression analysis). PMID 17616594
- fimB (promoter fimBp2): fimB, Type 1 fimbriae regulatory protein FimB
    activator, site agatcttagtTTAACTATTTGTTttataaataa at -576.0 from the transcription start; confirmed evidence (a person inferred or reviewed a computer inference of sequence function based on similarity to a consensus sequence.; binding of purified proteins; site mutation). PMID 17238917
- uspA (promoter uspAp1, sigma70): uspA, universal stress protein A
    activator, site ggttaaccacTATCAATATATTCatgtcgaaaa at -81.0 from the transcription start; weak evidence (a person inferred or reviewed a computer inference of sequence function based on similarity to a consensus sequence.; gene expression analysis). PMID 7559363, 9829921
- uspB (promoter uspBp, sigma38): uspB, universal stress protein B
    repressor, site ttttcgacatGAATATATTGATAgtggttaacc at -54.0 from the transcription start; weak evidence (a person inferred or reviewed a computer inference of sequence function based on similarity to a consensus sequence.; gene expression analysis). PMID 9829921

Encoded by: ihfA, ihfB
Also called: IHF; integration host factor
Active forms: IHF
